lupulone and humulone biosynthesis

Organisms with evidence: Humulus lupulus
Source: PlantCyc 17.0

Reactions in order:
1. ATP + 3-methylbutanoate + coenzyme A => pyrophosphate + AMP + 3-methylbutanoyl-CoA (EC 6.2.1.1; RXN-18446)
   no enzyme is linked to this step in the database
2. 3-methylbutanoyl-CoA + malonyl-CoA + H+ => phlorisovalerophenone + CO2 + coenzyme A (EC 2.3.1.156; 2.3.1.156-RXN)
   enzyme: isovaleryl-CoA synthase [Hypericum calycinum], gene not recorded; located in cytoplasm; evidence: PMID 15652570. Note: Isobutyrophenone synthase enzyme activity was detected in Cell free extracts from H.calycinum cell cultures incubated with isobutyryl-CoA and malonyl-CoA resulted in the formation of phlorisobutyrophenone. The enzymatic product was identified by HPLC and GC-MS. This enzyme catalyzes the skeleton of hyperforin by a condenzation reaction of one molecule of isobutyryl-CoA with 3 molecules of malonyl-CoA to the product phlorisobutyrophenone.
   enzyme: phlorisovalerophenone synthase [Humulus lupulus], encoded by CHS; evidence: PMID 15170123. Note: The Humulus lupulus gene CHS_H1 was isolated from the cone of hop plants. The gene was heterologously expressed in E. coli. In the presence of p-coumaryl-CoA, the enzyme produced 4-coumaroyltriacetate lactone, bis-noryangonin and (2S)-naringenin (which is reported to be produced both spontaneously or via enzymatic conversion [PMID 15170123]). When isovaleryl-CoA is used as start substrate instead of p-coumaryl-CoA, CHS_H1 was shown to produce not only phlorisovalerophenone but also 6-isobutyl-4-hydroxy-2-pyrone, and 6-(4-methyl-2-oxopentyl)-4-hydroxy-2-pyrone. It is important to note however that, although substantial amounts of 6-isobutyl-4-hydroxy-2-pyrone have been detected in the in vitro experiments, this existence of this compound in the hop cone or beer has not been reported, thereby raising the question as to whether it might be an experimental artifact.
   enzyme: phlorisovalerophenone synthase [Humulus lupulus], gene not recorded; evidence: PMID 10336650, 11272819, 15170123. Note: An enzyme was isolated from the glands of hop (Humulus lupulus) inflorescences and cones. This enzyme was purified to homogeneity and shown to catalyze the formation of phlorisovalerophenone and phlorisobutyrophenone from the condensation of malonyl-CoA with isovaleryl-CoA and isobutyryl-CoA, respectively. Although the enzyme can use both substrates as starter molecules, it does show a preference for isovaleryl-CoA. A more recent study also showed that the condensation of malonyl-CoA with isovaleryl-CoA also led to the formation of 6-isobutyl-4-hydroxy-2-pyrone, and 6-(4-methyl-2-oxopentyl)-4-hydroxy-2-pyrone. Additionally, when p-coumaryl-CoA is used as start substrate instead of isovaleryl-CoA, the enzyme was also shown to produce 4-coumaroyltriacetate lactone. Although the initial study describing the enzyme did provide a partial protein sequence, it is only in a later study that the gene encoding the enzyme was isolated. The enzyme appears to be formed of a homodimer.
3. phlorisovalerophenone + prenyl pyrophosphate => 4-prenylphlorisovalerophenone + pyrophosphate (EC 2.5.1.136; RXN-7811)
   enzyme: phlorisovalerophenone dimethylallyltransferase [Hypericum perforatum], gene not recorded; activated by Fe2+; evidence: PMID 15649510. Note: Prenyltransferase activty was detected in cell cultures of Hypericum calycinum, this enzyme is the one that catalyzes the first prenylation step in hyperforin biosynthesis. The enzyme is soluble and dependent on divalent cation, particularly Fe2+. DMAPP was the preferred prenyl donor and the acceptor being phlorisobutyrophenone, the formation of hyperforins was preceded by increase in dimethylallyltransferase activtity and the specific acivity maximum being 3.6 ukat/ks of protein.
   enzyme: prenyltransferase [Humulus lupulus], encoded by PT1L. Note: Using protein extracts from Humulus lupulus flowers and cones, the sequential prenylation of phlorisobutanophenone was demonstrated. This compound is first prenylation to form 4-prenylphlorisobutyrophenone which is further prenylated to produce deoxycohumulone. To this day, it remains uncertain whether the two sequential prenylation reactions are catalyzed by a single or two different prenyltransferases. Interestingly, compared to other prenyltransferases, hop prenyltransferases are soluble rather than microsomal. Using protein extracts from Humulus lupulus flowers and cones, the sequential prenylation of phlorisovalerophenone was demonstrated. This compound is first prenylation to form 4-prenylphlorisovalerophenone which is further prenylated to produce deoxyhumulone. To this day, it remains uncertain whether the two sequential prenylation reactions are catalyzed by a single or two different prenyltransferases. Interestingly, compared to other prenyltransferases, hop prenyltransferases are soluble rather than microsomal.
4. 4-prenylphlorisovalerophenone + prenyl pyrophosphate => deoxyhumulone + pyrophosphate (EC 2.5.1.137; RXN-7810)
   enzyme: prenyltransferase [Humulus lupulus], encoded by PT2. Note: Using protein extracts from Humulus lupulus flowers and cones, the sequential prenylation of phlorisovalerophenone was demonstrated. This compound is first prenylation to form 4-prenylphlorisovalerophenone which is further prenylated to produce deoxyhumulone. To this day, it remains uncertain whether the two sequential prenylation reactions are catalyzed by a single or two different prenyltransferases. Interestingly, compared to other prenyltransferases, hop prenyltransferases are soluble rather than microsomal. Using protein extracts from Humulus lupulus flowers and cones, the sequential prenylation of phlorisobutanophenone was demonstrated. This compound is first prenylation to form 4-prenylphlorisobutyrophenone which is further prenylated to produce deoxycohumulone. To this day, it remains uncertain whether the two sequential prenylation reactions are catalyzed by a single or two different prenyltransferases. Interestingly, compared to other prenyltransferases, hop prenyltransferases are soluble rather than microsomal.
5. prenyl pyrophosphate + deoxyhumulone => pyrophosphate + lupulone (EC 2.5.1.137; RXN-18441)
   enzyme: deoxyhumulone 6-prenyltransferase [Humulus lupulus], encoded by PT2. Note: Using protein extracts from Humulus lupulus flowers and cones, the sequential prenylation of phlorisovalerophenone was demonstrated. This compound is first prenylation to form 4-prenylphlorisovalerophenone which is further prenylated to produce deoxyhumulone. To this day, it remains uncertain whether the two sequential prenylation reactions are catalyzed by a single or two different prenyltransferases. Interestingly, compared to other prenyltransferases, hop prenyltransferases are soluble rather than microsomal. Using protein extracts from Humulus lupulus flowers and cones, the sequential prenylation of phlorisobutanophenone was demonstrated. This compound is first prenylation to form 4-prenylphlorisobutyrophenone which is further prenylated to produce deoxycohumulone. To this day, it remains uncertain whether the two sequential prenylation reactions are catalyzed by a single or two different prenyltransferases. Interestingly, compared to other prenyltransferases, hop prenyltransferases are soluble rather than microsomal.
6. deoxyhumulone + dioxygen + a reduced two electron carrier => humulone + H2O + an oxidized electron carrier (EC 1.14.99; RXN-7807)
   enzyme: deoxyhumulone oxidase [Humulus lupulus], gene not recorded. Note: This protein has not been purified. In fact, the exact nature of the 'factor' allowing for the conversion of deoxyhumulone into humulone has not been irrevocably established but several characteristics suggest it is a protein (e.g. loss of activity after prolonged storage and heating, solubilization in protein fraction after size exclusion, optimum at 25-30 degree C and pH 7 ).
   follows step 4

Genes (3): CHS, PT1L, PT2

Identifier: PWY-5132
Pathway class: Terpenophenolic Biosynthesis
Part of: superpathway of bitter acids biosynthesis
Linked pathways: malonyl-CoA -> fatty acid biosynthesis initiation (type II)
Expected taxonomic range: Cannabaceae
References: PMID 10406953, 10336650, 15953717

Summary:
General Information: The ripe cones of the hop (Humulus lupulus) plant are covered with glandular hairs containing a mixture of essential oil and bitter acids. These compounds are important, not only for the beer brewing industry by contributing to the final aroma and taste of beer, but also for their antimicrobial, antifungal and antifeedant activities. The bitter acids consist of the so-called α- and β-acids. The former group is of particular importance for the brewing industry as they are transformed into iso-α-acids, such as iso-humulone and iso-cohumulone, during the brewing process, which are involved in the bitter taste of beer [PMID 15953717]. The pathway described here shows the biosynthesis of humulone, an α-acid. The first step of the pathway, leading to the formation of the phloroglucinol derivative: phlorisovalerophenone, from the condensation of malonyl-CoA with isovaleryl-CoA has been shown to be catalyzed by a chalcone synthase-like enzyme (see phlorisobutyrophenone synthase / phlorisovalerophenone synthase). For the remaining steps of the pathway enzymatic activities in protein extracts from inflorescences and cones of hop plants have been shown to exist but no enzyme have to date been characterized. The prenyl moieties of humulone are derived from DMAPP. It has been shown that this DMAPP predominantly originates from the methylerythritol phosphate pathway I, although a small fraction was derived from the mevalonate pathway I (eukaryotes and bacteria) [PMID 10406953].
